MNXR159151: Lecithin-Cholesterol Acyltransferase, Formation of 1-Linoleoylglycerophosphocholine (Delta 9, 12)

Reaction: Cholesterol ester (from FULLR2) (MNXM10930) + 1-(9Z,12Z)-octadecadienoyl-sn-glycero-3-phosphocholine (MNXM1107799) = cholesterol (MNXM726122) + phosphatidylcholine(1+) (MNXM726687)
Not balanced or not checked.
Compounds:
- Cholesterol ester (from FULLR2) (MNXM10930; biggM:xolest2_hs), C28H45O2*, charge 0, SMILES [*]C(=O)O[C@H]1CC[C@@]2(C)C(=CC[C@H]3[C@@H]4CC[C@H]([C@H](C)CCCC(C)C)[C@@]4(C)CC[C@@H]32)C1
- 1-(9Z,12Z)-octadecadienoyl-sn-glycero-3-phosphocholine (MNXM1107799; chebi:28733), C26H50NO7P, charge 0, SMILES CCCCC/C=C\C/C=C\CCCCCCCC(=O)OC[C@@H](O)COP(=O)([O-])OCC[N+](C)(C)C
- cholesterol (MNXM726122; chebi:16113), C27H46O, charge 0, SMILES CC(C)CCC[C@@H](C)[C@H]1CC[C@H]2[C@@H]3CC=C4C[C@@H](O)CC[C@]4(C)[C@H]3CC[C@]12C
- phosphatidylcholine(1+) (MNXM726687; chebi:49183), C10H19NO8P*2, charge 1, SMILES [*]C(=O)OCC(COP(=O)(O)OCC[N+](C)(C)C)OC([*])=O

The same reaction in each source database:
- BiGG LCAT8e (Lecithin-Cholesterol Acyltransferase, Formation of 1-Linoleoylglycerophosphocholine (Delta 9, 12)): Cholesterol ester (from FULLR2) + 1-Linoleoylglycerophosphocholine (Delta 9,12) = Chsterol c + Phosphatidylcholine (homo sapiens)
